Pathway figure: New anti-complement drugs: not so far away
Paper: New anti-complement drugs: not so far away. Joshua M. Thurman. Blood. 2014 Mar 27;123(13):1975-1976. PMC3968382, F1
Text mining of the figure suggests these Homo sapiens genes: C3, C5, CD59

Caption: Complement inhibition and hemolysis in PNH. The alternative pathway of complement is continually activated through a process called “tick-over.” Stressors, such as infections, can intensify this process. DAF and CD59 are complement regulatory proteins that are linked to the surface of RBCs by GPI anchors and protect the RBCs from alternative pathway-mediated lysis. However, these proteins are absent from some RBCs in patients with PNH. In these patients, activation of the alternative pathway causes extravascular hemolysis of RBCs by coating the RBC with the C3b fragment, and causes intravascular hemolysis through formation of C5b-9, or the MAC, on the RBC surface. Eculizumab reduces hemolysis by preventing formation of C5b-9. Compstatin prevents the formation of C3b and C5b-9 on PNH RBCs. MAC, membrane attack complex; RBC, red blood cell. Professional illustration by Alice Y. Chen.
